Sub-network associated with the Wnt signaling pathway
A network-based integrative approach to prioritize reliable hits from multiple genome-wide RNAi screens in Drosophila. Li Wang, et al. BMC Genomics. 2009;10:220-220. PMC2697172, F8

A sub-network associated with the Wnt signaling pathway. Red: hits of RNAi screening. White: top-ranking nonhits by NePhe score. Green boundary: genes within KEGG Wnt signaling pathway. Square: genes supported by literature for their association with the Wnt pathway. Module I: canonical participants-related. Module II: transcription factor TFIID complex-related. Module III: PcG protein complex-related. Module IV: other signaling pathways-related. The visualization was generated using Cytoscape [].

Text mining of the figure suggests these Homo sapiens genes: SET, ESD, SIN3A, TAF2, TBP, PSD, PC, TAF12, TAF4, PRD, SPEN, MYB, SHF, CIC, SUFU, DIP, SMO, RHO, NUMB, SF1, PVR, TTK
